Type: protein
Organism: Homo sapiens

Targets:
[this protein] down-regulates the activity of CTNNB1 by binding. PMID 12408824
[this protein] down-regulates CTNNB1 by binding. PMID 10898789

Regulator: CTNNBIP1
Identifier: Q9NSA3
Protein name: Beta-catenin-interacting protein 1